TFDP1: innate immunity interactions
Curated in InnateDB. Organism: Homo sapiens.

- CCNE1 interacts with TFDP1 (transcriptional regulation; CCNE1 dna). chromatin immunoprecipitation assays, kidney cell line, PMID 18687693
- TFDP1 interacts with ELAVL1 (physical association; TFDP1 rna). anti bait coimmunoprecipitation, epithelial cell, cervical cancer cell line, PMID 19322201
- TFDP1 physically interacts with SOCS3 (physical interaction). two hybrid, PMID 18687693; anti tag coimmunoprecipitation, kidney cell line, PMID 18687693